# (Man)2 (Cer)1
KEGG glycan G08839

[Properties]
- Mass: 324.3 (Cer)
- Composition: (Man)2 (Cer)1

[Cross-references]
- CCSD
- GlyTouCan: G78317QO
- JCGGDB: JCGG-STR031056
